Mnk Kinases in Cytokine Signaling and Regulation of Cytokine Responses
Mnk Kinases in Cytokine Signaling and Regulation of Cytokine Responses. Sonali Joshi, et al. Biomol Concepts. ;3(2):127-139. PMC3662029, Figure 4

(A) Type I IFN binding to the Type I IFNR leads to the engagement of Erk and its downstream targets Mnk1 leading to the phosphorylation of eIF4E. IFN-mediated engagement of the JAK-STAT pathway results in ISGF3-mediated transcriptional response and an increase in ISG15 and ISG54 mRNA. The engagement of Mnk1 by Type I IFNs is critical for optimal translation of ISG15 and ISG54 and plays an important role in mediating the anti-proliferative effects of type I IFNs. (B) Mnk1/eIF4E phosphorylation is induced via IFNγ mediated engagement of Erk. IFNγ mediated engagement of the JAK-STAT pathway results in IFNγ induced transcription of ISGs. The parallel engagement of Mnk1/eIF4E facilitates the optimal translation of IRF-1 which mediates the antiproliferative effects of IFNγ.

Text mining of the figure suggests these Homo sapiens genes: IFNG, EIF4E, ISG15
